Murein Recycling in Shigella sonnei Ss046
Subsystem of iSSON_1240, a genome-scale metabolic model of Shigella sonnei Ss046. It holds 38 reactions and 29 genes.

1. D-alanine-D-alanine dipeptidase, EC 3.4.13.22
   D-Alanyl-D-alanine + H2O => 2 D-Alanine  (cytosol)
   Genes: SSON_1636
   Rhea 20662, 20664; KEGG R07651; MetaNetX MNXR95675

2. Murein D,D-endopeptidase (murein3px4p) (periplasm)
   H2O + Two disacharide linked murein units, tripeptide crosslinked tetrapeptide (A2pm->D-ala) (middle of chain) => Two linked disacharide tetrapeptide and tripeptide murein units (uncrosslinked, middle of chain)  (periplasm)
   Genes: dacB [SSON_3330] or mepA [SSON_2386] or pbpG [SSON_2191]
   MetaNetX MNXR101435

3. Murein lytic transglycosylase (murein4p3p) (periplasm)
   Two linked disacharide tetrapeptide and tripeptide murein units (uncrosslinked, middle of chain) => N-Acetyl-D-glucosamine(anhydrous)N-Acetylmuramyl-tripeptide + N-Acetyl-D-glucosamine(anhydrous)N-Acetylmuramyl-tetrapeptide  (periplasm)
   Genes: mltE [SSON_1184] or yfhD [SSON_2641] or mltC [SSON_3233] or slt [SSON_4542] or mltA [SSON_2970] or mltB [SSON_2845]
   MetaNetX MNXR143246

4. N-Acetyl-D-glucosamine(anhydrous)N-Acetylmuramyl-tripeptide amidase (periplasm)
   N-Acetyl-D-glucosamine(anhydrous)N-Acetylmuramyl-tripeptide + H2O => L-alanine-D-glutamate-meso-2,6-diaminoheptanedioate + N-Acetyl-D-glucosamine(anhydrous)N-Acetylmuramic acid  (periplasm)
   Genes: amiA [SSON_2524] or SSON_2974 or amiB [SSON_4354]
   MetaNetX MNXR95543

5. Tripeptide (LalaDgluMdap) transport via ABC system (periplasm)
   L-alanine-D-glutamate-meso-2,6-diaminoheptanedioate [periplasm] + ATP [cytosol] + H2O [cytosol] => L-alanine-D-glutamate-meso-2,6-diaminoheptanedioate [cytosol] + ADP [cytosol] + H+ [cytosol] + Phosphate [cytosol]
   Genes: SSON_1804 and oppB [SSON_1936] and oppC [SSON_1935] and oppD [SSON_1934] and oppF [SSON_1933]
   MetaNetX MNXR94970

6. L-alanyl-gamma-D-glutamyl-meso-diaminopimelate hydrolase
   L-alanine-D-glutamate-meso-2,6-diaminoheptanedioate + H2O => Meso-2,6-Diaminoheptanedioate + L-alanine-D-glutamate  (cytosol)
   Genes: ycjI [SSON_1812]
   MetaNetX MNXR101002

7. L-alanyl-gamma-glutamate epimerase, EC 5.1.1.20
   L-alanine-D-glutamate <=> L-alanine-L-glutamate  (cytosol)
   Genes: ycjG [SSON_1813]
   Rhea 28394, 28395; KEGG R10938; MetaNetX MNXR95690

8. L-alanyl-gamma-L-glutamate peptidase, EC 3.4.13.18
   L-alanine-L-glutamate + H2O => L-Alanine + L-Glutamate  (cytosol)
   Genes: pepD [SSON_0279]
   Rhea 29336, 29337; MetaNetX MNXR101011

9. UDP-N-acetylmuramate:L-alanyl-gamma-D-glutamyl-meso-diaminopimelate ligase
   L-alanine-D-glutamate-meso-2,6-diaminoheptanedioate + ATP + UDP-N-acetylmuramate => ADP + H+ + Phosphate + UDP-N-acetylmuramoyl-L-alanyl-D-gamma-glutamyl-meso-2,6-diaminopimelate  (cytosol)
   Genes: yjfG [SSON_4414]
   MetaNetX MNXR143440

10. GlcNAc-anhMurNAc transport in via proton symport (periplasm)
   N-Acetyl-D-glucosamine(anhydrous)N-Acetylmuramic acid [periplasm] + H+ [periplasm] => N-Acetyl-D-glucosamine(anhydrous)N-Acetylmuramic acid [cytosol] + H+ [cytosol]
   Genes: ampG [SSON_0416]
   MetaNetX MNXR95555

11. N-Acetyl-D-glucosamine(anhydrous)N-Acetylmuramyl beta -1,4-N-acetylglucosaminidase
   N-Acetyl-D-glucosamine(anhydrous)N-Acetylmuramic acid + H2O => N-Acetyl-D-glucosamine + 1,6-anhydrous-N-Acetylmuramate  (cytosol)
   Genes: ycfO [SSON_1127]
   MetaNetX MNXR95550

12. N-acetylglucosamine kinase, EC 2.7.1.59
   N-Acetyl-D-glucosamine + ATP => N-Acetyl-D-glucosamine 6-phosphate + ADP + H+  (cytosol)
   Genes: ycfX [SSON_1139]
   Rhea 17420, 17418; KEGG R01201; MetaNetX MNXR95249

13. 1,6-anhydrous-N-Acetylmuramate kinase
   1,6-anhydrous-N-Acetylmuramate + ATP + H2O => N-acetylmuramate 6-phosphate + ADP + H+  (cytosol)
   Genes: SSON_1516
   MetaNetX MNXR95840

14. GlcNAc-anhMurNAc tripeptide transport in via proton symport (periplasm)
   N-Acetyl-D-glucosamine(anhydrous)N-Acetylmuramyl-tripeptide [periplasm] + H+ [periplasm] => N-Acetyl-D-glucosamine(anhydrous)N-Acetylmuramyl-tripeptide [cytosol] + H+ [cytosol]
   Genes: ampG [SSON_0416]
   MetaNetX MNXR95545

15. N-Acetyl-D-glucosamine(anhydrous)N-Acetylmuramyl-tripeptide amidase
   N-Acetyl-D-glucosamine(anhydrous)N-Acetylmuramyl-tripeptide + H2O => L-alanine-D-glutamate-meso-2,6-diaminoheptanedioate + N-Acetyl-D-glucosamine(anhydrous)N-Acetylmuramic acid  (cytosol)
   Genes: ampD [SSON_0118]
   MetaNetX MNXR95543

16. N-Acetyl-D-glucosamine(anhydrous)N-Acetylmuramyl-tripeptide beta -1,4-N-acetylglucosaminidase
   N-Acetyl-D-glucosamine(anhydrous)N-Acetylmuramyl-tripeptide + H2O => N-Acetyl-D-glucosamine + 1,6-anhydrous-N-Acetylmuramyl-tripeptide  (cytosol)
   Genes: ycfO [SSON_1127]
   MetaNetX MNXR95544

17. Anhydrous-N-Acetylmuramyl-tripeptide amidase
   1,6-anhydrous-N-Acetylmuramyl-tripeptide + H2O => L-alanine-D-glutamate-meso-2,6-diaminoheptanedioate + 1,6-anhydrous-N-Acetylmuramate  (cytosol)
   Genes: ampD [SSON_0118]
   MetaNetX MNXR95792

18. N-Acetyl-D-glucosamine(anhydrous)N-Acetylmuramyl-tetrapeptide amidase (periplasm)
   N-Acetyl-D-glucosamine(anhydrous)N-Acetylmuramyl-tetrapeptide + H2O => L-alanine-D-glutamate-meso-2,6-diaminoheptanedioate-D-alanine + N-Acetyl-D-glucosamine(anhydrous)N-Acetylmuramic acid  (periplasm)
   Genes: amiA [SSON_2524] or SSON_2974 or amiB [SSON_4354]
   MetaNetX MNXR95546

19. Tetrapeptide L,D-carboxypeptidase (periplasm)
   L-alanine-D-glutamate-meso-2,6-diaminoheptanedioate-D-alanine + H2O => L-alanine-D-glutamate-meso-2,6-diaminoheptanedioate + D-Alanine  (periplasm)
   MetaNetX MNXR95049

20. Tetrapeptide (LalaDgluMdapDala) transport via ABC system (periplasm)
   L-alanine-D-glutamate-meso-2,6-diaminoheptanedioate-D-alanine [periplasm] + ATP [cytosol] + H2O [cytosol] => L-alanine-D-glutamate-meso-2,6-diaminoheptanedioate-D-alanine [cytosol] + ADP [cytosol] + H+ [cytosol] + Phosphate [cytosol]
   Genes: oppA [SSON_1937] and oppB [SSON_1936] and oppC [SSON_1935] and oppD [SSON_1934] and oppF [SSON_1933]
   MetaNetX MNXR95050

21. Tetrapeptide L,D-carboxypeptidase
   L-alanine-D-glutamate-meso-2,6-diaminoheptanedioate-D-alanine + H2O => L-alanine-D-glutamate-meso-2,6-diaminoheptanedioate + D-Alanine  (cytosol)
   Genes: SSON_1185
   MetaNetX MNXR95049

22. UDP-N-acetylmuramate:L-alanyl-gamma-D-glutamyl-meso-diaminopimelate-D-alanine ligase
   L-alanine-D-glutamate-meso-2,6-diaminoheptanedioate-D-alanine + ATP + UDP-N-acetylmuramate => ADP + H+ + Phosphate + UDP-N-acetylmuramoyl-L-alanyl-D-gamma-glutamyl-meso-2,6-diaminopimelate-D-alanine  (cytosol)
   Genes: yjfG [SSON_4414]
   MetaNetX MNXR143441

23. UDP-N-acetylmuramoyl-L-alanyl-D-gamma-glutamyl-meso-2,6-diaminopimelate-D-alanine L,D-carboxypeptidase
   H2O + UDP-N-acetylmuramoyl-L-alanyl-D-gamma-glutamyl-meso-2,6-diaminopimelate-D-alanine => D-Alanine + UDP-N-acetylmuramoyl-L-alanyl-D-gamma-glutamyl-meso-2,6-diaminopimelate  (cytosol)
   Genes: SSON_1185
   MetaNetX MNXR105116

24. N-Acetyl-D-glucosamine(anhydrous)N-Acetylmuramyl-tetrapeptide L,D-carboxypeptidase (periplasmic)
   N-Acetyl-D-glucosamine(anhydrous)N-Acetylmuramyl-tetrapeptide + H2O => D-Alanine + N-Acetyl-D-glucosamine(anhydrous)N-Acetylmuramyl-tripeptide  (periplasm)
   MetaNetX MNXR95547

25. GlcNAc-anhMurNAc tetrapeptide transport in via proton symport (periplasm)
   N-Acetyl-D-glucosamine(anhydrous)N-Acetylmuramyl-tetrapeptide [periplasm] + H+ [periplasm] => N-Acetyl-D-glucosamine(anhydrous)N-Acetylmuramyl-tetrapeptide [cytosol] + H+ [cytosol]
   Genes: ampG [SSON_0416]
   MetaNetX MNXR95549

26. N-Acetyl-D-glucosamine(anhydrous)N-Acetylmuramyl-tetrapeptide amidase
   N-Acetyl-D-glucosamine(anhydrous)N-Acetylmuramyl-tetrapeptide + H2O => L-alanine-D-glutamate-meso-2,6-diaminoheptanedioate-D-alanine + N-Acetyl-D-glucosamine(anhydrous)N-Acetylmuramic acid  (cytosol)
   Genes: ampD [SSON_0118]
   MetaNetX MNXR95546

27. N-Acetyl-D-glucosamine(anhydrous)N-Acetylmuramyl-tetrapeptide L,D-carboxypeptidase
   N-Acetyl-D-glucosamine(anhydrous)N-Acetylmuramyl-tetrapeptide + H2O => D-Alanine + N-Acetyl-D-glucosamine(anhydrous)N-Acetylmuramyl-tripeptide  (cytosol)
   Genes: SSON_1185
   MetaNetX MNXR95547

28. N-Acetyl-D-glucosamine(anhydrous)N-Acetylmuramyl-tetrapeptide beta -1,4-N-acetylglucosaminidase
   N-Acetyl-D-glucosamine(anhydrous)N-Acetylmuramyl-tetrapeptide + H2O => N-Acetyl-D-glucosamine + 1,6-anhydrous-N-Acetylmuramyl-tetrapeptide  (cytosol)
   Genes: ycfO [SSON_1127]
   MetaNetX MNXR95548

29. Anhydrous-N-Acetylmuramyl-tetrapeptide amidase
   1,6-anhydrous-N-Acetylmuramyl-tetrapeptide + H2O => L-alanine-D-glutamate-meso-2,6-diaminoheptanedioate-D-alanine + 1,6-anhydrous-N-Acetylmuramate  (cytosol)
   Genes: ampD [SSON_0118]
   MetaNetX MNXR95793

30. Anhydrous-N-Acetylmuramyl-tetrapeptide L,D-carboxypeptidase
   1,6-anhydrous-N-Acetylmuramyl-tetrapeptide + H2O => D-Alanine + 1,6-anhydrous-N-Acetylmuramyl-tripeptide  (cytosol)
   Genes: SSON_1185
   MetaNetX MNXR95794

31. Murein D,D-endopeptidase (murein5px4p) (periplasm)
   H2O + Two disacharide linked murein units, pentapeptide crosslinked tetrapeptide (A2pm->D-ala) (middle of chain) => Two linked disacharide pentapeptide and tetrapeptide murein units (uncrosslinked, middle of chain)  (periplasm)
   Genes: dacB [SSON_3330] or mepA [SSON_2386] or pbpG [SSON_2191]
   MetaNetX MNXR101436

32. Murein D,D-endopeptidase (murein4px4px4p) (periplasm)
   H2O + Three disacharide linked murein units (tetrapeptide crosslinked tetrapeptide (A2pm->D-ala) & tetrapeptide corsslinked tetrapeptide (A2pm->D-ala)) (middle of chain) => Three disacharide linked murein units (tetrapeptide crosslinked tetrapeptide (A2pm->D-ala), one uncrosslinked tetrapaptide) (middle of chain)  (periplasm)
   Genes: dacB [SSON_3330] or mepA [SSON_2386] or pbpG [SSON_2191]
   MetaNetX MNXR143211

33. Murein lytic transglycosylase (murein4px4p4p) (periplasm)
   Three disacharide linked murein units (tetrapeptide crosslinked tetrapeptide (A2pm->D-ala), one uncrosslinked tetrapaptide) (middle of chain) => N-Acetyl-D-glucosamine(anhydrous)N-Acetylmuramyl-tetrapeptide + Two disacharide linked murein units, tetrapeptide corsslinked tetrapeptide (A2pm->D-ala) (middle of chain)  (periplasm)
   Genes: mltB [SSON_2845] or mltE [SSON_1184] or mltC [SSON_3233] or yfhD [SSON_2641] or slt [SSON_4542] or mltA [SSON_2970]
   MetaNetX MNXR143248

34. Murein D,D-endopeptidase (murein4px4p) (periplasm)
   H2O + Two disacharide linked murein units, tetrapeptide corsslinked tetrapeptide (A2pm->D-ala) (middle of chain) => Two linked disacharide tetrapeptide murein units (uncrosslinked, middle of chain)  (periplasm)
   Genes: dacB [SSON_3330] or mepA [SSON_2386] or pbpG [SSON_2191]
   MetaNetX MNXR143210

35. Murein lytic transglycosylase (murein4p4p) (periplasm)
   Two linked disacharide tetrapeptide murein units (uncrosslinked, middle of chain) => 2 N-Acetyl-D-glucosamine(anhydrous)N-Acetylmuramyl-tetrapeptide  (periplasm)
   Genes: yfhD [SSON_2641] or mltC [SSON_3233] or slt [SSON_4542] or mltA [SSON_2970] or mltB [SSON_2845] or mltE [SSON_1184]
   MetaNetX MNXR143245

36. Murein L,D-endopeptidase (murein3px3p) (periplasm)
   H2O + Two disacharide linked murein units, tripeptide crosslinked tripeptide (A2pm->A2pm) (middle of chain) => Two linked disacharide tripeptide murein units (uncrosslinked, middle of chain)  (periplasm)
   MetaNetX MNXR143242

37. Murein lytic transglycosylase (murein3p3p) (periplasm)
   Two linked disacharide tripeptide murein units (uncrosslinked, middle of chain) => 2 N-Acetyl-D-glucosamine(anhydrous)N-Acetylmuramyl-tripeptide  (periplasm)
   Genes: mltE [SSON_1184] or mltC [SSON_3233] or yfhD [SSON_2641] or slt [SSON_4542] or mltA [SSON_2970] or mltB [SSON_2845]
   MetaNetX MNXR143247

38. Murein L,D-endopeptidase (murein5px3p) (periplasm)
   H2O + Two disacharide linked murein units, pentapeptide corsslinked tripeptide (A2pm->A2pm) (middle of chain) => Two linked disacharide pentapeptide and tripeptide murein units (uncrosslinked, middle of chain)  (periplasm)
   MetaNetX MNXR143243

Genes: SSON_1185, oppA, oppB, oppC, oppD, oppF, ycfX, SSON_1804, ampD, amiA, SSON_2974, amiB, ycfO, ampG, SSON_1636, ycjG, SSON_1516, ycjI, pepD, dacB, mepA, pbpG, yfhD, mltC, slt, mltA, mltB, mltE, yjfG